Disease: Necrotizing fasciitis
KEGG disease H01455
Category: Bacterial infectious disease

Necrotizing fasciitis (NF) is a severe life-threatening soft tissue infection characterized by rapidly spreading necrosis of the fascia and the subcutaneous tissue. Although more common in adults, NF also affects the pediatric population. Many bacterial organisms can cause NF, but group A Streptococcus is the most common monomicrobial cause of disease. Other bacterial pathogens that have been implicated in NF include Staphylococcus aureus, Clostridium species, and mixed Gram-negative and anaerobic organisms.

Pathogens:
  Streptococcus pyogenes
  Staphylococcus aureus
  Ochrobactrum anthropi
  Myroides sp.

Parent group:
  Streptococcal infection

Classification:
  Human diseases in ICD-11 classification > 01 Certain infectious or parasitic diseases > Pyogenic bacterial infections of the skin or subcutaneous tissues > 1B71  Necrotising fasciitis
  Genome-based classification of infectious diseases > Bacterial infections > Infections caused by bacteria

Cross-references:
  ICD-11: 1B71
  MeSH: D019115
  MedlinePlus: 001443

References:
  Arif N et al. Deaths from necrotizing fasciitis in the United States, 2003-2013. Epidemiol Infect 1-7 (2015) doi:10.1017/S0950268815002745
  Jamal N and Teach SJ. Necrotizing fasciitis. Pediatr Emerg Care 27:1195-9; quiz 1200-2 (2011) doi:10.1097/PEC.0b013e31823b583c
  Burghartz M et al. Complete Genome Sequence of the Urethral Catheter Isolate Myroides sp. A21. Genome Announc 3:e00068-15 (2015) doi:10.1128/genomeA.00068-15
